Curated chemical-gene interactions, Comparative Toxicogenomics Database
Organism: organism not stated

Interactions in context:
- the compound binds to and results in decreased activity of CCKBR protein (PMID 10461356, 12438555)
- the compound inhibits the reaction [GAST protein results in increased expression of FOS protein] (PMID 10461356)
- the compound inhibits the reaction [GAST protein results in increased expression of HDC protein] (PMID 10461356)

Compound: AG-041R (MeSH C109755)
